CKMT2 (creatine kinase, mitochondrial 2 (sarcomeric))
Signalling relations curated in SPIKE. Organism: Homo sapiens.

- Interacts with: LRIF1 (Y2H) [PMID 16169070]; OLFML3 (IP) [PMID 16169070]; RIF1 (Y2H) [PMID 17145710]; UNC119 (IP) [PMID 16169070]